Reaction: (S)-propane-1,2-diol (MNXM1255) + NADP(+) (MNXM5) = H(+) (MNXM1) + (S)-lactaldehyde (MNXM732880) + NADPH (MNXM738702)
Mass and charge balanced.

The same reaction in each source database:
- BiGG: (S)-Propane-1,2-diol + Nicotinamide adenine dinucleotide phosphate = H+ + L-Lactaldehyde + Nicotinamide adenine dinucleotide phosphate - reduced
- MetaCyc: (S)-propane-1,2-diol + NADP+ <= (S)-lactaldehyde + NADPH + H+
- ModelSEED: NADP + (S)-Propane-1,2-diol = NADPH + H+ + L-Lactaldehyde

Names: Lacaldehyde reductase (S-propane-1,2-diol forming); Propane-1,2-diol:NAD+ 1-oxidoreductase; 1,2-propanediol:NADP+ oxidoreductase; NADP-1,2-propanediol dehydrogenase; Propane-1,2-diol:NADP+ oxidoreductase; R02577; lactaldehyde (reduced nicotinamide adenine dinucleotide phosphate) reductase; lactaldehyde reductase (NADPH); lactaldehyde reductase (NADPH2); propane-1,2-diol:NADP+ oxidoreductase; propanediol dehydrogenase; rxn705_p; aldose reductase
EC numbers: 1.1.1.21 (aldose reductase); 1.1.1.55 (lactaldehyde reductase (NADPH))
Source identifiers: BiGG LCARSyi, MetaCyc RXN-15744, ModelSEED rxn15345, ModelSEED rxn32665
MetaNetX MNXR116013
